MNXR132396: thermolysin

Reaction: L-Leucyl-L-alanine (MNXM1371085) + Phe-Gly (MNXM727875) = Phe-Gly-Leu-Ala (MNXM168857) + H2O (WATER)
Mass and charge balanced.
Compounds:
- L-Leucyl-L-alanine (MNXM1371085; sabiorkM:24771), C9H18N2O3, charge 0, SMILES CC(C)CC(N)C(O)=NC(C)C(=O)O
- Phe-Gly (MNXM727875; chebi:73635), C11H14N2O3, charge 0, SMILES N[C@@H](CC1=CC=CC=C1)C(=O)NCC(=O)O
- Phe-Gly-Leu-Ala (MNXM168857; sabiorkM:29527), C20H30N4O5, charge 0, SMILES CC(C)CC(N=C(O)CN=C(O)C(N)CC1=CC=CC=C1)C(O)=NC(C)C(=O)O
- H2O (WATER; mnx:WATER), H2O, charge 0, SMILES [H]O[H]
EC numbers: 3.4.24.27 (thermolysin)

The same reaction in each source database:
- SABIO-RK 13854: H2O + Phe-Gly-Leu-Ala = Phe-Gly + Leu-Ala
